L-leucine biosynthesis in Staphylococcus aureus (strain Mu50 / ATCC 700699)

Class: Amino-acid biosynthesis

Sub-pathway: L-leucine from 3-methyl-2-oxobutanoate
Step 1 of 4: 2-isopropylmalate synthase, gene leuA (SAV2057), UniProt P63476, EC 2.3.3.13
  3-methyl-2-oxobutanoate + acetyl-CoA + H2O = (2S)-2-isopropylmalate + CoA + H(+) [RHEA:21524]
  Cofactors: Mn(2+)
  Location: Cytoplasm
  Evidence for the pathway: by sequence model
Step 2 of 4: 3-isopropylmalate dehydratase large subunit, gene leuC (SAV2059), UniProt P63435, EC 4.2.1.33
  (2R,3S)-3-isopropylmalate = (2S)-2-isopropylmalate [RHEA:32287]
  Cofactors: [4Fe-4S] cluster
  Evidence for the pathway: by sequence model
Step 2 of 4: 3-isopropylmalate dehydratase small subunit, gene leuD (SAV2060), UniProt P65279, EC 4.2.1.33
  (2R,3S)-3-isopropylmalate = (2S)-2-isopropylmalate [RHEA:32287]
  Function: Catalyzes the isomerization between 2-isopropylmalate and 3-isopropylmalate, via the formation of 2-isopropylmaleate.
  Evidence for the pathway: by sequence model
Step 3 of 4: 3-isopropylmalate dehydrogenase, gene leuB (SAV2058), UniProt P65100, EC 1.1.1.85
  (2R,3S)-3-isopropylmalate + NAD(+) = 4-methyl-2-oxopentanoate + CO2 + NADH [RHEA:32271]
  Cofactors: Mg(2+), Mn(2+)
  Location: Cytoplasm
  Function: Catalyzes the oxidation of 3-carboxy-2-hydroxy-4-methylpentanoate (3-isopropylmalate) to 3-carboxy-4-methyl-2-oxopentanoate. The product decarboxylates to 4-methyl-2 oxopentanoate.
  Evidence for the pathway: by sequence model
Step 4 of 4: Probable branched-chain-amino-acid aminotransferase, gene ilvE (SAV0554), UniProt P63512, EC 2.6.1.42
  L-leucine + 2-oxoglutarate = 4-methyl-2-oxopentanoate + L-glutamate [RHEA:18321]
  L-isoleucine + 2-oxoglutarate = (S)-3-methyl-2-oxopentanoate + L-glutamate [RHEA:24801]
  L-valine + 2-oxoglutarate = 3-methyl-2-oxobutanoate + L-glutamate [RHEA:24813]
  Cofactors: pyridoxal 5'-phosphate
